iDPM21RW: Model of Dolosigranulum pigrum 83VPs KB5 (BioModels MODEL2012220003): genome-scale metabolic model of Dolosigranulum pigrum
iDPM21RW: Model of Dolosigranulum pigrum 83VPs KB5
Dolosigranulum pigrum is a Gram-positive bacterium. As pathobiont, the bacterium is mainly a commensal of the upper respiratory tract, but may also be isolated from various sites of infection in immunodeficient patients. What makes this organism so interesting is that it is a negative predictor for Staphylococcus aureus colonization of the nose. Although the mechanism behind the inhibition has not been elucidated, D. pigrum may be a suitable candidate for the exploration as probiotic. Additionally, the uncovering of the mechanism behind the inhibition may bring about a new antibiotic or competitive mechanism exploitable in the clinic. For this promising potential, we constructed a genome-scale reconstruction (GEM) of D. pigrum 83VPs KB5. Such a computer model may serve as a knowledge-base of the organism and can be employed as a well-curated foundation for a simulation of the colonized nose.

The model has 1668 reactions, 1241 metabolites and 616 genes. Metabolites by compartment: cytosol 858, extracellular space 200, periplasm 183.

Subsystems (reactions, genes):
- Reactions with no subsystem: 1032, 418
- Metabolic pathways - Dolosigranulum pigrum: 409, 239
- Exchange and demand reactions: 202, 0
- Biosynthesis of secondary metabolites - Dolosigranulum pigrum: 94, 74
- Microbial metabolism in diverse environments - Dolosigranulum pigrum: 78, 64
- Biosynthesis of antibiotics - Dolosigranulum pigrum: 71, 61
- Purine metabolism - Dolosigranulum pigrum: 60, 36
- Pyrimidine metabolism - Dolosigranulum pigrum: 55, 33
- Fatty acid metabolism - Dolosigranulum pigrum: 43, 15
- Carbon metabolism - Dolosigranulum pigrum: 43, 51
- Biosynthesis of amino acids - Dolosigranulum pigrum: 40, 31
- Fatty acid degradation - Dolosigranulum pigrum: 24, 4
- Amino sugar and nucleotide sugar metabolism - Dolosigranulum pigrum: 21, 21
- Cysteine and methionine metabolism - Dolosigranulum pigrum: 20, 14
- Fatty acid biosynthesis - Dolosigranulum pigrum: 19, 12
- Nicotinate and nicotinamide metabolism - Dolosigranulum pigrum: 17, 9
- Fatty acid elongation -general: 17, 3
- Pyruvate metabolism - Dolosigranulum pigrum: 16, 21
- Carbon fixation pathways in prokaryotes - general: 15, 15
- Terpenoid backbone biosynthesis - Dolosigranulum pigrum: 14, 8
- One carbon pool by folate - Dolosigranulum pigrum: 14, 12
- Degradation of aromatic compounds - Dolosigranulum pigrum: 13, 11
- Glycine, serine and threonine metabolism - Dolosigranulum pigrum: 13, 14
- Alanine, aspartate and glutamate metabolism - Dolosigranulum pigrum: 12, 11
- Starch and sucrose metabolism - Dolosigranulum pigrum: 11, 11
- Fructose and mannose metabolism - Dolosigranulum pigrum: 11, 7
- Lipopolysaccharide biosynthesis - general: 10, 1
- Glyoxylate and dicarboxylate metabolism - Dolosigranulum pigrum: 10, 13
- Galactose metabolism - Dolosigranulum pigrum: 10, 12
- Methane metabolism - Dolosigranulum pigrum: 9, 11
- Folate biosynthesis - Dolosigranulum pigrum: 9, 10
- Glycolysis / Gluconeogenesis - Dolosigranulum pigrum: 9, 9
- Pantothenate and CoA biosynthesis - Dolosigranulum pigrum: 9, 7
- Pentose phosphate pathway - Dolosigranulum pigrum: 9, 11
- Porphyrin and chlorophyll metabolism - general: 9, 1
- Butanoate metabolism - Dolosigranulum pigrum: 8, 8
- Valine, leucine and isoleucine degradation - Dolosigranulum pigrum: 8, 3
- 2-Oxocarboxylic acid metabolism - Dolosigranulum pigrum: 8, 3
- Glycerolipid metabolism - Dolosigranulum pigrum: 8, 8
- Glutathione metabolism - Dolosigranulum pigrum: 8, 6
- Carbon fixation in photosynthetic organisms - general: 8, 8
- Propanoate metabolism - Dolosigranulum pigrum: 7, 9
- Thiamine metabolism - Dolosigranulum pigrum: 7, 6
- Vitamin B6 metabolism - Dolosigranulum pigrum: 7, 4
- Sulfur metabolism - general: 6, 5
- Phenylalanine, tyrosine and tryptophan biosynthesis - general: 6, 0
- Riboflavin metabolism - Dolosigranulum pigrum: 6, 3
- Benzoate degradation - Dolosigranulum pigrum: 5, 5
- Peptidoglycan biosynthesis - Dolosigranulum pigrum: 5, 6
- Tyrosine metabolism - general: 5, 3
- Phenylalanine metabolism - general: 4, 3
- Tryptophan metabolism - Dolosigranulum pigrum: 4, 4
- Lysine degradation - Dolosigranulum pigrum: 4, 4
- Taurine and hypotaurine metabolism - Dolosigranulum pigrum: 4, 3
- Glycerophospholipid metabolism - Dolosigranulum pigrum: 4, 2
- D-Glutamine and D-glutamate metabolism - Dolosigranulum pigrum: 4, 4
- Valine, leucine and isoleucine biosynthesis - Dolosigranulum pigrum: 4, 1
- Pentose and glucuronate interconversions - Dolosigranulum pigrum: 4, 2
- Nitrogen metabolism - Dolosigranulum pigrum: 3, 2
- Streptomycin biosynthesis - Dolosigranulum pigrum: 3, 5
- Glucosinolate biosynthesis - general: 3, 1
- Inositol phosphate metabolism - Dolosigranulum pigrum: 3, 4
- Lysine biosynthesis - Dolosigranulum pigrum: 3, 3
- Arginine and proline metabolism - Dolosigranulum pigrum: 2, 0
- D-Alanine metabolism - Dolosigranulum pigrum: 2, 2
- beta-Alanine metabolism - general: 2, 0
- Cyanoamino acid metabolism - Dolosigranulum pigrum: 2, 3
- Aminobenzoate degradation - Dolosigranulum pigrum: 2, 1
- Citrate cycle (TCA cycle) - Dolosigranulum pigrum: 2, 2
- Synthesis and degradation of ketone bodies - Dolosigranulum pigrum: 1, 2
- Dioxin degradation -general: 1, 2
- Xylene degradation - general: 1, 2
- Aflatoxin biosynthesis - general: 1, 4
- Carbapenem biosynthesis - general: 1, 1
- Biosynthesis of unsaturated fatty acids - general: 1, 0
- Aminoacyl-tRNA biosynthesis - Dolosigranulum pigrum: 1, 1
- Caprolactam degradation - general: 1, 0
- Neomycin, kanamycin and gentamicin biosynthesis - general: 1, 3
- Phosphatidylinositol signaling system - general: 1, 1
- Tropane, piperidine and pyridine alkaloid biosynthesis - general: 1, 0
- Monobactam biosynthesis  - general: 1, 1
- Biosynthesis of various secondary metabolites - part 3 - general: 1, 1
- Ascorbate and aldarate metabolism - Dolosigranulum pigrum: 1, 1

Biomass reaction Growth: 0.000215957 10-Formyltetrahydrofolate + 0.497466 L-Alanine + 0.000215957 S-Adenosyl-L-methionine + 0.286451 L-Arginine + 0.233442 L-Asparagine + 0.233442 L-Aspartate + 52.4155 ATP + 0.129292 CTP + 0.0886878 L-Cysteine + 0.000215957 Flavin adenine dinucleotide oxidized + 0.254849 L-Glutamine + 0.254849 L-Glutamate + 0.59329 Glycine + 0.208303 GTP + 47.0666 H2O + 0.0917461 L-Histidine + 0.281354 L-Isoleucine + 0.436303 L-Leucine + 0.332324 L-Lysine + 0.148832 L-Methionine + 0.000215957 5,10-Methylenetetrahydrofolate + 9.68419e-05 Menaquinol 8 + 0.179414 L-Phenylalanine + 0.214074 L-Proline + 0.000215957 Pyridoxal 5'-phosphate + 0.000215957 Riboflavin + 0.208977 L-Serine + 0.000215957 5,6,7,8-Tetrahydrofolate + 0.000215957 Thiamine diphosphate + 0.245675 L-Threonine + 0.0550478 L-Tryptophan + 0.133541 L-Tyrosine + 0.0968419 Undecaprenyl-diphospho-N-acetylmuramoyl-(N-acetylglucosamine)-L-ala-D-glu-meso-2,6-diaminopimeloyl-D-ala-D-ala + 0.139553 UTP + 0.409798 L-Valine + 0.0149213 DATP + 0.0153649 DTTP + 0.0107282 DCTP + 0.0094199 DGTP + 0.00314505 Nicotinamide adenine dinucleotide + 0.00281387 Nicotinamide adenine dinucleotide phosphate + 0.00314027 Nicotinamide adenine dinucleotide - reduced + 0.00272865 Coenzyme A + 0.00281004 Nicotinamide adenine dinucleotide phosphate - reduced + 0.00603506 AMP + 0.0239315 Pyruvate + 0.0126249 Phosphoenolpyruvate + 0.00258626 Acetyl-CoA + 0.115494 Ammonium + 2.06692 H+ + 0.09062 Sodium + 0.0587632 Chloride + 0.0373056 Fe2+ + 0.0216872 Sulfate + 0.0532845 Potassium + 0.0327846 Cu2+ + 0.051982 Calcium + 0.0857162 Magnesium + 0.0379215 Mn2+ + 0.0354952 Nickel + 0.0353508 Co2+ + 0.0318509 Zinc + 0.0373056 Fe3+ => 52.2462 ADP + 52.242 Phosphate + 0.749462 Diphosphate